Organism: Homo sapiens
Category: Drug Action

## Summary
Cyclandelate is a vasodilator used for the treatment of various blood vessel diseases, such as claudication and arteriosclerosis. A direct-acting smooth muscle relaxant used to dilate blood vessels. It may cause gastrointestinal distress and tachycardia. Cyclandelate is not approved for use in the U.S. or Canada, but is approved in various European countries. Cyclandelate is in a class of drugs called vasodilators. Cyclandelate relaxes veins and arteries, which makes them wider and allows blood to pass through them more easily. Cyclandelate produces peripheral vasodilation by a direct effect on vascular smooth muscle. Pharmacological action may be due to calcium-channel antagonism. Some side effects of using cyclandelate may include heartburn, nausea, sweating, and flushing.

## Proteins
Myosin light chain kinase, smooth muscle (MYLK, Q15746); Voltage-dependent L-type calcium channel subunit beta-1 (CACNB1, Q02641); Voltage-dependent L-type calcium channel subunit alpha-1C (CACNA1C, Q13936); Myosin light chain 3 (MYL3, P08590); Inositol 1,4,5-trisphosphate receptor type 1 (ITPR1, Q14643); Voltage-dependent calcium channel subunit alpha-2/delta-1 (CACNA2D1, P54289); Calmodulin; Kinase

## Genes in the diagram
PPP1CB, CALM1

## Compounds and other labels in the diagram
Activation; Calcium; Cyclandelate; Inhibition; Magnesium; Manganese; Protein

## References
PMID 29126136, PMID 14258038, PMID 3434974, PMID 3417683, PMID 3357795, PMID 2789520, PMID 10198165, PMID 8575746, PMID 9160829, PMID 6385987, PMID 7925473, PMID 12508121, PMID 2843813, PMID 14702039

Pathway: Cyclandelate Action Pathway (SMP0126311)